The mismatch repair pathway
A cancer vaccine approach for personalized treatment of Lynch Syndrome. Snigdha Majumder, et al. Sci Rep. 2018;8:12122. PMC6092430, Figure 1

The mismatch repair pathway. Red arrow indicates the proteins of the repair pathway where somatic or germline mutations were found in patient Family 2: II.2; LS+ MLH1mut.

Text mining of the figure suggests these Homo sapiens genes: MSH3, MSH2, MSH6, PCNA, MLH1, PMS2
